Reaction: NADH + O2 + N(delta)-hydroxy-N(omega)-methyl-L-arginine = N(delta),N(omega')-dihydroxy-N(omega)-methyl-L-arginine + NAD(+) + H2O
Mass and charge balanced.

The same reaction in each source database:
- KEGG: N(delta)-Hydroxy-N(omega)-methyl-L-arginine + NADH + H+ + Oxygen <=> N(delta),N'(omega)-Dihydroxy-N(omega)-methyl-L-arginine + NAD+ + H2O
- MetaCyc: Ndelta-hydroxy-Nomega-methyl-L-arginine + dioxygen + NADH => Ndelta,-Nomega'-dihydroxy-Nomega-methyl-L-arginine + H2O + NAD+
- Rhea: N(delta)-hydroxy-N(omega)-methyl-L-arginine + NADH + O2 = N(delta),N(omega')-dihydroxy-N(omega)-methyl-L-arginine + NAD(+) + H2O

Names: nitrosourea synthase
EC numbers: 1.14.13.250 (nitrosourea synthase)
Source identifiers: KEGG R12923, MetaCyc RXN-22535, Rhea 69060
MetaNetX MNXR201207
